Digalactosyldiacylglycerol (1-(9Z,12Z)-octadecadienoyl,2-(9Z)-hexadecenoyl, 18:2(9Z,12Z)/16:1(9Z)) (cpd30242) in ModelSEED biochemistry

Formed in:
- 4 NADPH + O2 + Oxidizedferredoxin + Digalactosyldiacylglycerol (1-(9Z)-octadecenoyl,2-(9Z)-hexadecenoyl, 18:1(9Z)/16:1(9Z)) <=> 2 H2O + 4 NADP + Reducedferredoxin + Digalactosyldiacylglycerol (1-(9Z,12Z)-octadecadienoyl,2-(9Z)-hexadecenoyl, 18:2(9Z,12Z)/16:1(9Z)) (rxn34927)
Consumed in:
- H2O + Digalactosyldiacylglycerol (1-(9Z,12Z)-octadecadienoyl,2-(9Z)-hexadecenoyl, 18:2(9Z,12Z)/16:1(9Z)) <=> Galactose + Monogalactosyldiacylglycerol (1-(9Z,12Z)-octadecadienoyl,2-(9Z)-hexadecenoyl, 18:2(9Z,12Z)/16:1(9Z)) (rxn34905)